ste4
Schizosaccharomyces pombe, Gene Ontology annotations (PomBase)

Regulator gene: SPAC1565.04c, MAPK cascade adaptor protein Ste4

Activated targets (1):
- byr2 (SPBC1D7.05), MAP kinase kinase kinase Byr2: target of protein serine/threonine kinase activator activity, experiment, PMID 8816472
